Bepridil
KEGG drug group DG00333

## Class
- Cardiovascular agent
- DG01575  Calcium channel blocker
- DG01496  Calcium channel L type blocker
- DG01653  Antiarrhythmics
- DG01807  Phenylalkylamine derivative
- Metabolizing enzyme substrate
- DG01642  CYP2C9 substrate
- DG01644  CYP2D6 substrate
- DG01633  CYP3A/CYP3A4 substrate
- DG02913  CYP3A4 substrate
- Metabolizing enzyme inhibitor
- DG01645  CYP2D6 inhibitor

## Members
- D07520  Bepridil (INN)
- D00631  Bepridil hydrochloride (USAN); Bepridil hydrochloride hydrate (JAN)  <JP>

## Comment
- ATC code: C08EA02
